Algestone
Danio rerio, Comparative Toxicogenomics Database, MeSH D000523

Effects on cell and tissue processes:
- Algestone results in increased oocyte maturation, in Oocytes (PMID 26490843)
